protein N-glycosylation initial phase (eukaryotic)

Organisms with evidence: Glycine max, Zea mays, Arabidopsis thaliana
Source: PlantCyc 17.0

Identifier: MANNOSYL-CHITO-DOLICHOL-BIOSYNTHESIS
Pathway class: Protein Glycosylation; Oligosaccharide Biosynthesis
Linked pathways: UDP-N-acetyl-α-D-glucosamine -> UDP-N-acetyl-D-glucosamine biosynthesis II
References: PMID 16665105, 16666157, 15336563, 9878760, 11306275, 10517826, 10336995

Summary:
General Information: Eukaryotes synthesize asparagine-linked glycans using the lipid-linked precursor, dolichyl-diphosphooligosaccharide. Animals, plants, most fungi, Dictyostelium discoideum (slime mold), and Euglena gracilis use this tetradecasaccharide (14-sugar) precursor, although other protists glycosylate the precursor differently [PMID 15665075, 6088086]. The pathway for N-glycosylation is highly conserved. There is sequence similarity between some of the eukaryotic glycosyltransferases and bacterial transferases involved in murein and lipopolysaccharide biosynthesis. In addition, an N-linked protein glycosylation pathway similar to eukaryotes is found in the archaea (reviewed in [PMID 9878760]). The biosynthetic pathway for this lipid-linked precursor begins with the phosphorylation of dolichol, followed by stepwise addition of sugar residues to form the product dolichyl-diphosphooligosaccharide. This pathway is of particular interest in humans, because defects in the glycosyltransferases involved lead to congenital disorders of glycosylation. The genetic analysis of this pathway in a model organism, the budding yeast Saccharomyces cerevisiae, has helped to elucidate the molecular basis of these disorders (reviewed in [PMID 11306275]). Note that in plants, little information is known concerning the biosynthesis of dolichols [PMID 15336563]. Dolichyl phosphate is the essential carrier lipid for glycosyl residues. Each of the glycosyl residues is added by a specific glycosyltransferase, although not all have been defined [PMID 10517826]. Reactions in this pathway without defined or putative enzymes are indicated as hypothetical. The substrate specificity of these enzymes results in a highly ordered assembly of glycosyl residues [PMID 10336995]. Very little information regarding this pathway is available for the species Arabidopsis thaliana.

Reaction steps:
1. a dolichyl phosphate + UDP-N-acetyl-α-D-glucosamine => N-acetyl-α-D-glucosaminyl-diphosphodolichol + UMP (EC 2.7.8.15; 2.7.8.15-RXN)
   enzyme: UDP-N-acetylglucosamine:dolichyl-phosphate N-acetylglucosaminephosphotransferase [Arabidopsis thaliana], encoded by AT2G41490
2. N-acetyl-α-D-glucosaminyl-diphosphodolichol + UDP-N-acetyl-α-D-glucosamine => N-acetyl-β-D-glucosaminyl-(1→4)-N-acetyl-α-D-glucosaminyl-diphosphodolichol + H+ + UDP (EC 2.4.1.141; 2.4.1.141-RXN)
   no enzyme is linked to this step in the database
3. N-acetyl-β-D-glucosaminyl-(1→4)-N-acetyl-α-D-glucosaminyl-diphosphodolichol + GDP-α-D-mannose => β-D-Man-(1→4)-β-D-GlcNAc-(1→4)-α-D-GlcNAc-diphosphodolichol + H+ + GDP (EC 2.4.1.142; 2.4.1.142-RXN)
   no enzyme is linked to this step in the database
4. β-D-Man-(1→4)-β-D-GlcNAc-(1→4)-α-D-GlcNAc-diphosphodolichol + GDP-α-D-mannose => α-D-Man-(1→3)-β-D-Man-(1→4)-β-D-GlcNAc-(1→4)-α-D-GlcNAc-diphosphodolichol + H+ + GDP (EC 2.4.1.132; RXN-5462)
   no enzyme is linked to this step in the database
5. α-D-Man-(1→3)-β-D-Man-(1→4)-β-D-GlcNAc-(1→4)-α-D-GlcNAc-diphosphodolichol + GDP-α-D-mannose => α-D-Man-(1→3)-[α-D-Man-(1→6)]-α-D-Man-(1→4)-β-D-GlcNAc-(1→4)-α-D-GlcNAc-diphosphodolichol + H+ + GDP (EC 2.4.1.257; RXN-5463)
   no enzyme is linked to this step in the database
6. α-D-Man-(1→3)-[α-D-Man-(1→6)]-α-D-Man-(1→4)-β-D-GlcNAc-(1→4)-α-D-GlcNAc-diphosphodolichol + 2 GDP-α-D-mannose => α-D-Man-(1→2)-α-D-Man-(1→2)-α-D-Man-(1→3)-[α-D-Man-(1→6)]-β-D-Man-(1→4)-β-D-GlcNAc-(1→4)-α-D-GlcNAc-diphosphodolichol + 2 GDP + 2 H+ (EC 2.4.1.131; RXN-5464)
   no enzyme is linked to this step in the database
7. α-D-Man-(1→2)-α-D-Man-(1→2)-α-D-Man-(1→3)-[α-D-Man-(1→6)]-β-D-Man-(1→4)-β-D-GlcNAc-(1→4)-α-D-GlcNAc-diphosphodolichol [in] => α-D-Man-(1→2)-α-D-Man-(1→2)-α-D-Man-(1→3)-[α-D-Man-(1→6)]-β-D-Man-(1→4)-β-D-GlcNAc-(1→4)-α-D-GlcNAc-diphosphodolichol [out] (RXN-16592)
   no enzyme is linked to this step in the database
8. GDP-α-D-mannose + a dolichyl phosphate => a dolichyl β-D-mannosyl phosphate + GDP (EC 2.4.1.83; 2.4.1.83-RXN)
   enzyme: dolichol phosphate mannose synthase [Arabidopsis thaliana], encoded by AT1G74340; evidence: PMID 21558543
9. a dolichyl β-D-mannosyl phosphate [in] => a dolichyl β-D-mannosyl phosphate [out] (RXN-16594)
   no enzyme is linked to this step in the database
10. α-D-Man-(1→2)-α-D-Man-(1→2)-α-D-Man-(1→3)-[α-D-Man-(1→6)]-β-D-Man-(1→4)-β-D-GlcNAc-(1→4)-α-D-GlcNAc-diphosphodolichol + a dolichyl β-D-mannosyl phosphate => α-D-Man-(1→2)-α-D-Man-(1→2)-α-D-Man-(1→3)-[α-D-Man-(1→3)-α-D-Man-(1→6)]-β-D-Man-(1→4)-β-D-GlcNAc-(1→4)-α-D-GlcNAc-diphosphodolichol + a dolichyl phosphate + H+ (EC 2.4.1.258; RXN-5466)
   no enzyme is linked to this step in the database
   follows step 7
11. α-D-Man-(1→2)-α-D-Man-(1→2)-α-D-Man-(1→3)-[α-D-Man-(1→3)-α-D-Man-(1→6)]-β-D-Man-(1→4)-β-D-GlcNAc-(1→4)-α-D-GlcNAc-diphosphodolichol + a dolichyl β-D-mannosyl phosphate => α-D-Man-(1→2)-α-D-Man-(1→2)-α-D-Man-(1→3)-[α-D-Man-(1→2)-α-D-Man-(1→3)-α-D-Man-(1→6)]-β-D-Man-(1→4)-β-D-GlcNAc-(1→4)-α-D-GlcNAc-diphosphodolichol + a dolichyl phosphate + H+ (EC 2.4.1.259; RXN-5467)
   no enzyme is linked to this step in the database
12. α-D-Man-(1→2)-α-D-Man-(1→2)-α-D-Man-(1→3)-[α-D-Man-(1→2)-α-D-Man-(1→3)-α-D-Man-(1→6)]-β-D-Man-(1→4)-β-D-GlcNAc-(1→4)-α-D-GlcNAc-diphosphodolichol + a dolichyl β-D-mannosyl phosphate => α-D-Man-a-(1→2)-α-D-Man-(1→2)-α-D-Man-(1→3)-[α-D-Man-(1→2)-α-D-Man-(1→3)-[α-D-Man-(1→6)]-α-D-Man-(1→6)]-β-D-Man-(1→4)-β-D-GlcNAc-(1→4)-α-D-GlcNAc-diphosphodolichol + a dolichyl phosphate + H+ (EC 2.4.1.260; RXN-5468)
   no enzyme is linked to this step in the database
13. α-D-Man-a-(1→2)-α-D-Man-(1→2)-α-D-Man-(1→3)-[α-D-Man-(1→2)-α-D-Man-(1→3)-[α-D-Man-(1→6)]-α-D-Man-(1→6)]-β-D-Man-(1→4)-β-D-GlcNAc-(1→4)-α-D-GlcNAc-diphosphodolichol + a dolichyl β-D-mannosyl phosphate => α-D-Man-(1→2)-α-D-Man-(1→2)-α-D-Man-(1→3)-[α-D-Man-(1→2)-α-D-Man-(1→3)-[α-D-Man-(1→2)-α-D-Man-(1→6)]-α-D-Man-(1→6)]-β-D-Man-(1→4)-β-D-GlcNAc-(1→4)-α-D-GlcNAc-diphosphodolichol + a dolichyl phosphate + H+ (EC 2.4.1.261; RXN-5469)
   no enzyme is linked to this step in the database
14. a dolichyl phosphate + UDP-α-D-glucose => a dolichyl β-D-glucosyl phosphate + UDP (EC 2.4.1.117; 2.4.1.117-RXN)
   no enzyme is linked to this step in the database
15. a dolichyl β-D-glucosyl phosphate [in] => a dolichyl β-D-glucosyl phosphate [out] (RXN-16593)
   no enzyme is linked to this step in the database
16. α-D-Man-(1→2)-α-D-Man-(1→2)-α-D-Man-(1→3)-[α-D-Man-(1→2)-α-D-Man-(1→3)-[α-D-Man-(1→2)-α-D-Man-(1→6)]-α-D-Man-(1→6)]-β-D-Man-(1→4)-β-D-GlcNAc-(1→4)-α-D-GlcNAc-diphosphodolichol + a dolichyl β-D-glucosyl phosphate => α-D-Glc-(1→3)-α-D-Man-(1→2)-α-D-Man-(1→2)-α-D-Man-(1→3)-[α-D-Man-(1→2)-α-D-Man-(1→3)-[α-D-Man-(1→2)-α-D-Man-(1→6)]-α-D-Man-(1→6)]-β-D-Man-(1→4)-β-D-GlcNAc-(1→4)-α-D-GlcNAc-diphosphodolichol + a dolichyl phosphate + H+ (EC 2.4.1.267; RXN-5470)
   no enzyme is linked to this step in the database
   follows step 13
17. α-D-Glc-(1→3)-α-D-Man-(1→2)-α-D-Man-(1→2)-α-D-Man-(1→3)-[α-D-Man-(1→2)-α-D-Man-(1→3)-[α-D-Man-(1→2)-α-D-Man-(1→6)]-α-D-Man-(1→6)]-β-D-Man-(1→4)-β-D-GlcNAc-(1→4)-α-D-GlcNAc-diphosphodolichol + a dolichyl β-D-glucosyl phosphate => α-D-Glc-(1→3)-α-D-Glc-(1→3)-α-D-Man-(1→2)-α-D-Man-(1→2)-α-D-Man-(1→3)-[α-D-Man-(1→2)-α-D-Man-(1→3)-[α-D-Man-(1→2)-α-D-Man-(1→6)]-α-D-Man-(1→6)]-β-D-Man-(1→4)-β-D-GlcNAc-(1→4)-α-D-GlcNAc-diphosphodolichol + a dolichyl phosphate + H+ (EC 2.4.1.265; RXN-5471)
   no enzyme is linked to this step in the database
18. α-D-Glc-(1→3)-α-D-Glc-(1→3)-α-D-Man-(1→2)-α-D-Man-(1→2)-α-D-Man-(1→3)-[α-D-Man-(1→2)-α-D-Man-(1→3)-[α-D-Man-(1→2)-α-D-Man-(1→6)]-α-D-Man-(1→6)]-β-D-Man-(1→4)-β-D-GlcNAc-(1→4)-α-D-GlcNAc-diphosphodolichol + a dolichyl β-D-glucosyl phosphate => α-D-Glc-(1→2)-α-D-Glc-(1→3)-α-D-Glc-(1→3)-α-D-Man-(1→2)-α-D-Man-(1→2)-α-D-Man-(1→3)-[α-D-Man-(1→2)-α-D-Man-(1→3)-[α-D-Man-(1→2)-α-D-Man-(1→6)]-α-D-Man-(1→6)]-β-D-Man-(1→4)-β-D-GlcNAc-(1→4)-α-D-GlcNAc-diphosphodolichol + a dolichyl phosphate + H+ (EC 2.4.1.256; RXN-5472)
   no enzyme is linked to this step in the database
19. α-D-Glc-(1→2)-α-D-Glc-(1→3)-α-D-Glc-(1→3)-α-D-Man-(1→2)-α-D-Man-(1→2)-α-D-Man-(1→3)-[α-D-Man-(1→2)-α-D-Man-(1→3)-[α-D-Man-(1→2)-α-D-Man-(1→6)]-α-D-Man-(1→6)]-β-D-Man-(1→4)-β-D-GlcNAc-(1→4)-α-D-GlcNAc-diphosphodolichol + a [protein]-L-asparagine => a dolichyl pyrophosphate + Glc3Man9(GlcNAc)2-[protein] [in] + H+ [in] (EC 2.4.99.18; 2.4.1.119-RXN)
   no enzyme is linked to this step in the database

Genes (2): AT2G41490, AT1G74340
